N-hydroxyphenacetin
Oryctolagus cuniculus, Comparative Toxicogenomics Database, MeSH C008068

Interactions in context:
- CAT protein results in increased reduction of N-hydroxyphenacetin (PMID 10875680)
